MNXR151107: aspartyl aminopeptidase

Reaction: L-aspartate + N-terminal L-alpha-amino-acid residue = a peptide with an N-terminal L-aspartate + H2O
Mass and charge balanced.
EC numbers: 3.4.11.21 (aspartyl aminopeptidase)

The same reaction in each source database:
- MetaCyc 3.4.11.21-RXN: a peptide with an N-terminal L-aspartate + H2O => L-aspartate + a peptide
